Text mining of the figure suggests these Homo sapiens genes: CNR1, COMT

Caption: aNumbers for each metabolite correspond to the metabolites labeled in the UV and fluorescence chromatograms in .
Paper: Potential Metabolic Activation of a Representative C4-Alkylated Polycyclic Aromatic Hydrocarbon Retene (1-Methyl-7-isopropyl-phenanthrene) Associated with the Deepwater Horizon Oil Spill in Human Hepatoma (HepG2) Cells. Meng Huang, et al. Chem Res Toxicol. ;30(4):1093-1101. PMC5593134, Scheme 2
Pathway figure: Potential Metabolic Activation of a Representative C4-Alkylated Polycyclic Aromatic Hydrocarbon Retene (1-Methyl-7-isopropyl-phenanthrene) Associated with the Deepwater Horizon Oil Spill in Human Hepatoma (HepG2) Cells
